Text mining of the figure suggests these Homo sapiens genes: NEAT1, EZH2, STAT3, JAK2, PBX1

Caption: Potential mechanisms supporting NEAT1-dependent enhanced immune escape in multiple myeloma. (A) NEAT1-mediated promotion of immune escape via macrophage M2 polarization. NEAT1 functions as a competing endogenous RNA for miR-214, relieving its repression of the immunoregulatory molecule B7-H3. Upregulation of B7-H3 activates the JAK2/STAT3 pathway, promoting macrophage polarization towards the M2 phenotype. (B) NEAT1-mediated suppression of natural killer (NK) cell cytotoxicity. NEAT1 is delivered to NK cells via exosomes released by multiple myeloma cells. Within NK cells, NEAT1 recruits EZH2, a component of PRC2, leading to trimethylation of H3K27 and repression of the transcription factor PBX1. Downregulation of PBX1 impairs NK cell maturation and cytotoxic activity
Paper: NEAT1: a multifaceted long non-coding RNA in multiple myeloma. Gabriele Benini, et al. Haematologica. 2026 Jun 01;111(6). PMC13231098, F3
Pathway figure: Mechanisms supporting NEAT1-dependent enhanced immune escape in multiple myeloma
